SNPs in predicting clinical efficacy and toxicity of chemotherapy: walking through the quicksand
SNPs in predicting clinical efficacy and toxicity of chemotherapy: walking through the quicksand. Raffaele Palmirotta, et al. Oncotarget. 2018 May 18;9(38):25355-25382. PMC5982750, F3

Once into cytoplasm, platinum derivatives promote the Reactive Oxygen Species (ROS) synthesis, that cause the alteration of cell membranes permeability, the deregulation of different signal transduction pathways and calcium homeostasis but overall the DNA damage. Glutathione S-transferases protein 1 (GSTP1) catalyzes the conjugation reaction of platinum derivates with reduced glutathione (GSH), in order to increase their hydro-solubility and to facilitate their excretion. When platinum derivatives reach the nucleus, they form intra and interstrand DNA cross-links that block the cell cycle by activating tumor cell apoptosis through different pathways. DNA adducts however may activate sensor proteins and DNA repair systems by avoiding cytotoxicity. Excision repair cross complementation group 1 (ERCC1) is the main endonuclease of DNA NER (Nucleotide Excision Repair) pathway but it also interacts with the BER (Base Excision Repair) function in maintaining chromosomal stability and telomers integrity. X-ray repair cross-complementing group 1 (XRCC1) is another enzyme of BER pathway that repairs DNA bases damaged by X-rays, ROS and mostly alkylating agents (. The efficiency of the GSTP1detoxification reaction and of DNA repairing systems affects the platinum-based treatments response. ROS - reactive oxygen species; GSTP1 - glutathione s-transferases protein 1; ERCC1 - excision repair cross complementation group 1; NER - nucleotide excision repair; BER - base excision repair; XRCC1 - X-ray repair cross-complementing group 1.

Text mining of the figure suggests these Homo sapiens genes: XRCC1, GSTP1, ERCC1
